Pathway: protein ubiquitination
Organism: Drosophila grimshawi (Hawaiian fruit fly) (Idiomyia grimshawi)

Class: Protein modification

Member: F-box/SPRY domain-containing protein 1, gene Fsn, UniProt B4J6Q0
  Location: Synapse
  Function: Required in the presynaptic motoneuron to down-regulate the levels of wnd and restrain synaptic terminal growth at the neuromuscular junction (NMJ).
  Evidence for the pathway: by similarity
Member: Ubiquitin-conjugating enzyme E2 S, gene GH12079, UniProt B4JKB7, EC 2.3.2.23
  S-ubiquitinyl-[E1 ubiquitin-activating enzyme]-L-cysteine + [E2 ubiquitin-conjugating enzyme]-L-cysteine = [E1 ubiquitin-activating enzyme]-L-cysteine + S-ubiquitinyl-[E2 ubiquitin-conjugating enzyme]-L-cysteine.
  Evidence for the pathway: by sequence model
Member: Kelch-like protein diablo, gene dbo, UniProt B4J045
  Function: Probable substrate-specific adapter of an E3 ubiquitin-protein ligase complex which mediates the ubiquitination and subsequent proteasomal degradation of target proteins. May have a role in synapse differentiation and growth (By similarity).
  Evidence for the pathway: by similarity
Member: Protein cereblon, gene ohgt, UniProt B4JSL2
  Location: Nucleus
  Function: Substrate recognition component of a DCX (DDB1-CUL4-X-box) E3 protein ligase complex that mediates the ubiquitination and subsequent proteasomal degradation of target proteins. Has an essential role in mediating growth by negatively regulating insulin signaling. It also has a role in maintaining presynaptic function in the neuromuscular junction synapses of third-instar larvae.
  Evidence for the pathway: by similarity
